MNXR189317: 3-Hydroxyacyl Coenzyme A Dehydrogenase

Reaction: NADH (MNXM10) + 3-oxo-(11Z)-octadecenoyl-CoA (MNXM1103981) + H(+) (MNXM1) = (3S)-hydroxy-(11Z)-octadecenoyl-CoA (MNXM1104140) + NAD(+) (MNXM8)
Mass and charge balanced.
EC numbers: 1.1.1.35 (3-hydroxyacyl-CoA dehydrogenase)

The same reaction in each source database:
- BiGG HMR_3246 (3-Hydroxyacyl Coenzyme A Dehydrogenase): H+ + Nicotinamide adenine dinucleotide - reduced + 3-Oxo-11-Cis-Octadecenoyl Coenzyme A = Nicotinamide adenine dinucleotide + (S)-3-Hydroxy-11-Cis-Octadecenoyl Coenzyme A
- MetaCyc RXN-17786: (S)-3-hydroxy-(11Z)-octadecenoyl-CoA + NAD+ => 3-oxo-(11Z)-octadecenoyl-CoA + NADH + H+
- ModelSEED rxn42480: NADH + H+ + 3-oxo-(11Z)-octadecenoyl-CoA = NAD + (S)-3-hydroxy-(11Z)-octadecenoyl-CoA
- VMH HMR_3246: Nicotinamide adenine dinucleotide + (S)-3-Hydroxy-11-Cis-Octadecenoyl Coenzyme A => h + Nicotinamide adenine dinucleotide - reduced + 3-oxo-11-cis-octadecenoyl-CoA
- VMH HMR_3362: Nicotinamide adenine dinucleotide + (S)-3-Hydroxy-11-Cis-Octadecenoyl Coenzyme A => h + Nicotinamide adenine dinucleotide - reduced + 3-oxo-11-cis-octadecenoyl-CoA
